1700009N14Rik (MGI:MGI:1922721)
GO-CAM causal activity model. Organism: Mus musculus.

Annotated activities:
- 1700009N14Rik has protein domain specific binding; input Kndc1; occurs in cerebellum [PMID 17984326]